Reaction: L-Serine + Glyoxylate <-> Glycine + 3-Hydroxypyruvate (SABIO-RK)

Arabidopsis thaliana: serine---glyoxylate transaminase (EC 2.6.1.45).
  - L-Serine + Glyoxylate => Glycine + 3-Hydroxypyruvate; rate law Michaelis-Menten; pH 8, 30 °C; concentration(Pyridoxal phosphate) 2e-05 M, kcat 6.4 s^-1, Vmax 0.0001273 mol s^-1 g^-1, kcat/Km(L-Serine) 1280 M^-1 s^-1, concentration(Glyoxylate) 0.01 M, concentration(L-Serine) 0.0005 to 0.0075 M, Km(L-Serine) 0.005 M
Arabidopsis thaliana: serine---glyoxylate transaminase (EC 2.6.1.45), AGT1 (Q56YA5). Source: Peroxisomal alanine : glyoxylate aminotransferase (AGT1) is a photorespiratory enzyme with multiple substrates in Arabidopsis thaliana (PMID 11309139).
  - L-Serine + Glyoxylate => 3-Hydroxypyruvate + Glycine; cofactor Pyridoxal phosphate; recombinant; pH 7; concentration(L-Serine) 0.0001 to 0.2 M, concentration(Glyoxylate) 0.001 M, concentration(Pyridoxal phosphate) 0.0001 M, Km(L-Serine) 0.00152 M
  - L-Serine + Glyoxylate => Glycine + 3-Hydroxypyruvate; cofactor Pyridoxal phosphate; recombinant; pH 7; concentration(Pyridoxal phosphate) 0.0001 M, Km(Glyoxylate) 0.00011 M, concentration(Glyoxylate) 2.5e-05 to 0.01 M, concentration(L-Serine) 0.02 M
Arabidopsis thaliana: serine---glyoxylate transaminase (EC 2.6.1.45), AGT1 (Q56YA5). Source: Properties of serine:glyoxylate aminotransferase purified from Arabidopsis thaliana leaves (PMID 18235971).
  - Glyoxylate + L-Serine => Glycine + 3-Hydroxypyruvate; tissue leaf; cofactor Pyridoxal phosphate; rate law Michaelis-Menten; pH 8, 30 °C; Km(L-Serine) 0.00153 M, concentration(Glyoxylate) 0.0005 M, concentration(L-Serine) 0.0005 to 0.0075 M, concentration(Pyridoxal phosphate) 2e-05 M
  - L-Serine + Glyoxylate => Glycine + 3-Hydroxypyruvate; tissue leaf; cofactor Pyridoxal phosphate; rate law Michaelis-Menten; pH 8, 30 °C; concentration(Pyridoxal phosphate) 2e-05 M, concentration(L-Serine) 0.03 M, concentration(Glyoxylate) 0.0001 to 0.007 M, Km(Glyoxylate) 0.00091 M
  - 3-Hydroxypyruvate + Glycine => Glyoxylate + L-Serine; tissue leaf; cofactor Pyridoxal phosphate; rate law Michaelis-Menten; pH 8, 30 °C; concentration(Glycine) 0.0005 to 0.0075 M, Km(Glycine) 0.00283 M, concentration(3-Hydroxypyruvate) 0.0005 M, concentration(Pyridoxal phosphate) 2e-05 M
  - 3-Hydroxypyruvate + Glycine => L-Serine + Glyoxylate; tissue leaf; cofactor Pyridoxal phosphate; rate law Michaelis-Menten; pH 8, 30 °C; concentration(Pyridoxal phosphate) 2e-05 M, concentration(Glycine) 0.0154 M, concentration(3-Hydroxypyruvate) 0.00015 to 0.0003 M, Km(3-Hydroxypyruvate) 0.00057 M
Hyphomicrobium methylovorum: serine---glyoxylate transaminase (EC 2.6.1.45), sgaA (O08374). Source: Cloning and expression of the gene for serine-glyoxylate aminotransferase from an obligate methylotroph Hyphomicrobium methylovorum GM2 (PMID 8898880).
  - L-Serine + Glyoxylate => Glycine + 3-Hydroxypyruvate; cofactor Pyridoxal phosphate